Polypeptide chain elongation in Dictyoglomus thermophilum (strain ATCC 35947 / DSM 3960 / H-6-12)

Class: Protein biosynthesis

Member: Elongation factor P, gene efp (DICTH_0895), UniProt B5YDZ9
  Location: Cytoplasm
  Function: Involved in peptide bond synthesis. Stimulates efficient translation and peptide-bond synthesis on native or reconstituted 70S ribosomes in vitro. Probably functions indirectly by altering the affinity of the ribosome for aminoacyl-tRNA, thus increasing their reactivity as acceptors for peptidyl transferase.
  Evidence for the pathway: by sequence model
